SynGO synapse annotation of Gabbr1
GO-CAM causal activity model. Organism: Rattus norvegicus.
Rationale: Immuno EM of GabaBR1 subunit in PAG neuropil. 11/9/2017 Pim - Literal: "On electron microscopy, GABA(B)R(1a/b) IR was mainly on dendrites (54.92% of labeled elements) and axon terminals (21.90%) making synapses with labeled and unlabeled postsynaptic elements" - Literal: "GABABR1a/b IR was mainly on dendritic shafts (Table 1). Often, the reaction product completely filled the dendrites, whereas in other cases it was only on microtubules, on both mitochondrial and cytoplasmic membranes (Fig. 6B-D,F). Staining was mainly observed on nonsynaptic regions of labeled dendrites and frequently also in regions adjacent to the postsynaptic density (Fig. 6B-D)". Experimental description: Observations were carried out on 10 albino rats (Rec1-10).

Annotated activities:
1. activity of Gabbr1 [electron microscopy, immunodetection assay: PMID 17924569]
   occurs in: presynaptic membrane (part of brainstem) [PMID 17924569]

Gene products: Gabbr1